A KEGG ortholog group

Reactions catalysed
5-Amino-6-(5'-phospho-D-ribitylamino)uracil + H2O <=> 5-Amino-6-(1-D-ribitylamino)uracil + Orthophosphate (R07280)

Pathways
Riboflavin metabolism (map00740)
Metabolic pathways (map01100)
Biosynthesis of secondary metabolites (map01110)
Biosynthesis of cofactors (map01240)

Modules
Riboflavin biosynthesis, plants and bacteria, GTP => riboflavin/FMN/FAD (M00125)

Functional classification
Enzymes > 3. Hydrolases > 3.1  Acting on ester bonds > 3.1.3  Phosphoric-monoester hydrolases > 3.1.3.104  this ortholog

This ortholog is 5-amino-6-(5-phospho-D-ribitylamino)uracil phosphatase.
KEGG ortholog K22912
Symbol: PYRP2
EC: 3.1.3.104

Genes in model organisms
Arabidopsis thaliana (thale cress): AT4G11570
Oryza sativa japonica (Japanese rice): 4336633, 4347902

Cross-references
GO: 0043726

References
Sa N et al. Identification and characterization of the missing phosphatase on the riboflavin biosynthesis pathway in Arabidopsis thaliana. Plant J 88:705-716 (2016) doi:10.1111/tpj.13291
